UST: pathway-derived functional interactions
Reactome functional interaction network. Organism: Homo sapiens.

- UST acts on [catalysis] BCAN, BGN, CSPG4, CSPG5, DCN, NCAN, VCAN.